Pathway figure: The potential molecular mechanisms of crosstalk between nuclear receptors LXR and FXR–SHP–LRH-1 regulatory cascade in the liver and intestine
Paper: A Pleiotropic Role for the Orphan Nuclear Receptor Small Heterodimer Partner in Lipid Homeostasis and Metabolic Pathways. Gabriella Garruti, et al. J Lipids. 2012;2012:304292. PMC3346990, F3
Automatic matches of the figure's words to Homo sapiens gene names (unchecked): BAS, CYP7A1, FGF19, FGFR4

Caption: The potential molecular mechanisms of crosstalk between nuclear receptors LXR and FXR–SHP–LRH-1 regulatory cascade in the liver and intestine. Bile acids act as ligands for FXR, which regulates transcription by binding as a heterodimer with RXRs. This step results in increased SHP expression. SHP in turn inhibits LRH-1, preventing the activation of target genes that participate in bile acid and fatty acid synthesis. In the absence of bile acids, LRH-1 acts together with LXR to stimulate bile acid synthesis [, , ]. The important pathways in the intestine that contribute to modulation of bile acid synthesis are also depicted (see text for details). There is a bile-acid-mediated activation of intestinal FXR and, as a result, the release of FGF15 in the small intestine. The secreted FGF15 by the intestine circulates to the liver, likely through the portal circulation or lymph flow [] and induces the activation of FGFR4 in the liver. The FGF15/FGFR4 pathway synergizes with SHP in vivo to repress CYP7A1 expression []. Bas: bile acids; FGF: fibroblast growth factor; FGFR4: FGF receptor; FXR: farnesoid X receptor; LRH-1: liver receptor homologue-1; LXR: liver X receptor; RXR: retinoid X receptors; SHP: short heterodimer partner. Adapted from Ory [] and Inagaki et al. [].
